# Uncharacterized protein YcgV (ycgV, b1202, UniProt P76017)

Organism: Escherichia coli K-12 MG1655
General function: cell adhesion involved in biofilm formation

## Gene Ontology
Function: cell adhesion involved in biofilm formation; outer membrane